MIF4GD: innate immunity interactions
Curated in InnateDB. Organism: Homo sapiens.

HDAC4 interacts with MIF4GD (physical association). pull down, epithelial cell, embryonic kidney cell line, PMID 21988832; coimmunoprecipitation, epithelial cell, embryonic kidney cell line, PMID 21988832; affinity chromatography technology, PMID 21988832